Data on one enzyme class from the literature (BRENDA)
Natural substrates and products in Thauera linaloolentis: (R)-linalool <=> geraniol [Marmulla 2016]; (S)-linalool <=> geraniol [Marmulla 2016]; geraniol <=> (R)-linalool + (S)-linalool [Marmulla 2016]
Substrates and products in Thauera linaloolentis: presence of a reductant is required, maximum activity in presence of 4 mM dithionite [Marmulla 2016]
KM in Thauera linaloolentis: 0.455 mM for geraniol (pH 8.0, 35°C) [Marmulla 2016]
Specific activity in Thauera linaloolentis: 57 µmol/min/mg (pH 8.0, 35°C) [Marmulla 2016]
Function in Thauera linaloolentis: physiological function (strain is able to use the tertiary monoterpene alcohol (R,S)-linalool as sole carbon and energy source under denitrifying conditions) [Marmulla 2016]
Localisation in Thauera linaloolentis: membrane (inner membrane. Protein is predicted to have four transmembrane helices at the N-terminal domain and a cytosolic domain) [Marmulla 2016]
Subunits in Thauera linaloolentis: x * 71800, calculated, x * 60000-70000, SDS-PAGE [Marmulla 2016]
pH optimum in Thauera linaloolentis: 8 [Marmulla 2016]
Temperature optimum in Thauera linaloolentis: 35 °C [Marmulla 2016]
pI in Thauera linaloolentis: 6.1 (calculated) [Marmulla 2016]
Cloning in Thauera linaloolentis: expression in Escherichia coli [Marmulla 2016]
Natural substrates and products in Thauera linaloolentis DSM 12138: (R)-linalool <=> geraniol [Marmulla 2016]; (S)-linalool <=> geraniol [Marmulla 2016]; geraniol <=> (R)-linalool + (S)-linalool [Marmulla 2016]
Substrates and products in Thauera linaloolentis DSM 12138: presence of a reductant is required, maximum activity in presence of 4 mM dithionite [Marmulla 2016]

Enzyme: EC 5.4.4.8: linalool isomerase.
MetaCyc pathways: beta myrcene degradation
Protein in Thauera linaloolentis: lis (N6Z5E2) [Marmulla 2016]
Names used in Thauera linaloolentis: C666_11245 [Marmulla 2016]
Protein in Thauera linaloolentis DSM 12138: lis (N6Z5E2) [Marmulla 2016]

References:
[Marmulla 2016] Marmulla, R.; Safaric, B.; Markert, S.; Schweder, T.; Harder, J. Linalool isomerase, a membrane-anchored enzyme in the anaerobic monoterpene degradation in Thauera linaloolentis 47Lol (2016), BMC Biochem., 17, 006 .